Pentose phosphate pathway in Trypanosoma brucei brucei

Class: Carbohydrate degradation

Sub-pathway: D-ribulose 5-phosphate from D-glucose 6-phosphate (oxidative stage)
Step 3 of 3: 6-phosphogluconate dehydrogenase, decarboxylating, gene GND, UniProt P31072, EC 1.1.1.44
  6-phospho-D-gluconate + NADP(+) = D-ribulose 5-phosphate + CO2 + NADPH [RHEA:10116]
